# References for The Extracorporeal Life-support Silicon Membrane (ELSM) Family (TC 1.D.227)

Blauvelt, D.G., B.W. Chui, N.C. Higgins, F.J. Baltazar, and S. Roy. (2022). Silicon membranes for extracorporeal life support: a comparison of design and fabrication methodologies. Biomed Microdevices 25: 2.